BCG Vaccine
Rattus norvegicus, Comparative Toxicogenomics Database, MeSH D001500

Interactions in context:
- Drugs, Chinese Herbal inhibits the reaction [[lipopolysaccharide, E coli O55-B5 co-treated with BCG Vaccine] results in increased activity of GPT protein] (PMID 19196740)
- Glycyrrhizic Acid inhibits the reaction [[lipopolysaccharide, E coli O55-B5 co-treated with BCG Vaccine] results in increased activity of GPT protein] (PMID 19196740)
- [lipopolysaccharide, E coli O55-B5 co-treated with BCG Vaccine] results in increased activity of GPT protein (PMID 19196740)
